Caption: Anthracyclines contribute to multiple biological processes that stimulate senescence. Anthracyclines can inhibit the enzymatic function of topoisomerase leading to irreversible DNA damage (1) and through DNA intercalation induce DNA damage independent of topoisomerase (2). Moreover, the quinone structure of anthracyclines can be oxidized to a semiquinone radical through the addition of an electron. Semiquinone radicals quickly react with oxygen to generate ROS causing DNA damage (3). DNA damage within the genomic or telomeric chromosomal regions leads to activation of the DNA damage response pathway, which if persistent contributes to phosphorylation of the key senescence regulator p53 (4). Phosphorylated p53 inhibits PGC-1a attenuating mitochondrial biogenesis (5). Reduced mitochondrial biogenesis in combination with anthracycline-mediated mitochondrial DNA damage (6) leads to an accumulation of mitochondrial dysfunction and increased ROS generation, contributing to additional DNA damage (7). Mitochondrial outer membrane permeability (MOMP) is also increased in dysfunctional mitochondria allowing the release of caspase-activating cytochrome C; if insufficient to induce apoptosis, the sub-lethal activation of caspase will cause further DNA damage (8). Recently, it has also been suggested that anthracyclines can cause biogenetic lesions to the electron transport chain (), further contributing to increased ROS (9).
Paper: Anthracycline-induced cardiotoxicity and senescence. Laura K. Booth, et al. Front Aging. 2022;3:1058435. PMC9701822, F1
Pathway figure: Anthracycline-induced cardiotoxicity and senescence
